Planar Cell Polarity pathway

Organism: Drosophila melanogaster
Source: Reactome R-DME-350431; GO: Wnt signaling pathway, planar cell polarity pathway (GO:0060071)

Parent pathway: Drosophila signaling pathways
Sub-pathways:
- Homo-/heterophilic binding of transmembrane components (followed by: Negative feedback loop regulates asymmetric localisation; Formation and asymmetric localisation of transmembrane complexes)
- Formation and asymmetric localisation of transmembrane complexes (followed by: Activation of Downstream Effectors)
- Activation of Downstream Effectors
- Negative feedback loop regulates asymmetric localisation

To perform many of their functions, cell structures often require not only positional but also vectorial information. This form of polarisation is usually referred to as planar cell polarity (PCP) or tissue polarity. In Drosophila, PCP can easily be seen on several external adult structures such as the precisely aligned hairs on wing cells and in the arrangement of the building blocks, the ommatidia, of the compound eye.
In the wing blade, each cell grows a distally pointing, actin-rich hair close to its distal vertex. The hair orientation process relies solely on directional cytoskeletal rearrangements without an apparent requirement for a transcriptional response. A more complex polarisation is to be found in the eye. Within each ommatidium, the rhabdomeres of the six outer (R1 to R6) and two inner (R7 and R8) photoreceptors are organised into a trapezoid pattern that is invariant between ommatidia. In addition, the ommatidia are aligned with respect to the anterior-posterior and dorso-ventral axes. The cell fate specification of the R3 and R4 photoreceptors is key to the precise ommatidial polarity. PCP mediated competition between R3 and R4 results in expression of target gene Delta (DL) in the R3 cell. The ligand DL binds to its receptor Notch (N), thus activating the Notch signalling pathway, in the neighbouring R4 cell. The resulting R3 against R4 cell fate now determines the direction of rotation and positioning of the photoreceptors in the mature cluster.
In both Drosophila wing and eye the PCP mechanism can be basically generalised in the following way.
The core components of PCP signalling interact to establish polarity in the cell or set of cells. This results in polarised localisation and activation of associated cytoplasmic components. These direct the PCP 'signal' to a variety of downstream effectors. The core components include the membrane localised atypical cadherin Starry Night (STAN) aka Flamingo (Fmi), the seven-pass transmembrane protein Frizzled (FZ), the four-pass transmembrane protein Van Gogh (VANG) aka Strabismus (Stbm), along with with the prenylated LIM domain protein Prickle (PK) aka Spiny Legs, Dishevelled (DSH) and the ankyrin repeat protein Diego (DGO) which are present in the cytoplasm but associate with the membrane.
There is also a second group of PCP regulators including the atypical cadherins Dachsous (DS) and Fat (FT) along with the type II transmembrane protein Four-jointed (FJ). It appears that FJ is at its most active in the Golgi. FJ genetically interacts with DS and FT (FJ -> DS -> FT). It's proposed that it may promote or mediate post-translational modification of these atypical cadherins. However, the large size of DS and FT means analysis of potential post-translational modifications is difficult (Strutt et al., 2004).
In each cell, before the onset of PCP signalling, STAN, FZ, VANG, DS, and FT are uniformly distributed on the cell surface with PK, DSH, and DGO present in the cytoplasm. During PCP signalling, DS binds to FT in an adjacent cell (heterophillic protein-protein interaction) along with STAN binding to its neighbour in the adjacent cell (homophillic protein-protein interaction). Polarisation of the PCP components along the proximal-distal and R3-R4 cell boundaries now occurs as part of a bistable switch mechanism. FZ recruits DSH and DGO to the R3/Distal cell boundary while VANG recruits PK to the R4/Proximal cell boundary. It is believed that there is an interaction (mutual recruitment) between STAN:FZ:DSH:DGO complexes on one side and STAN:VANG:PK complexes on the adjacent cell surface. It is controversial to say whether communication is mediated via STAN homodimers, or through a direct contact between FZ and VANG. However, both these complexes antagonise each other, thus inhibiting formation of the oppositely orientated complex. This leads to asymmetric enrichment and distribution of the main PCP components. The FZ:DSH:DGO complex becomes enriched at the Distal/R3 cell boundary while the proteins that function as antagonists of FZ, the VANG:PK complex becomes enriched at the Proximal/R4 boundary. STAN becomes enriched on both sides, probably stabilising both complexes.
PK can also interact with DSH, causing a reduction of DSH membrane localisation. This can be seen as a negative feedback loop. However, DGO can compete with PK for DSH binding and so remove the inhibitory action of PK on PCP signalling. DGO stabilises the FZ:DSH complex and the signal now appears to branch with DSH interacting with both RHO1 and RAC1 small GTPases.
In the RHO1 branch, RHO1 binds to DSH via the Dishevelled Associated Activator of Morphogenesis bridging protein (DAAM) and becomes activated. Activated RHO1 (the GTP-bound form) binds Rho kinase (ROK) which becomes activated. Non-muscle Myosin II is a hexamer composed of two of each of the following: heavy chain Zipper (ZIP), regulatory light chain Spaghetti squash (SQH), and the essential light chain MLC-C. Myosin phosphatase is a heterotrimer composed of a protein phosphatase catalytic subunit Flapwing (FLW) or PP1-87B; a Myosin phosphatase targeting subunit, Myosin binding subunit (MBS) or MYPT-75D; and a small subunit of unknown function sometimes referred to as M20. Activated ROK phosphorylates SQH, this leads to a change in the conformation and increase in ATPase catalytic activity of ZIP. Multivalent bipolar filaments are more readily formed which are more capable of binding multiple actin filaments. However, Myosin phosphatase dephosphorylates SQH leading to the inactivation of non-muscle Myosin II. Myosin phosphatase is itself negatively regulated through phosphorylation of MBS by ROK. Thus, ROK doubly activates non-muscle Myosin II by direct phosphorylation of SQH and inactivation of Myosin phosphatase by phosphorylating MBS.
Additionally, in the wing, proximally localised VANG acts via the Planar Polarity Effector (PPE) proteins Inturned (IN), Fuzzy (FY), and Fritz (FRTZ) to stabilise the formin inhibitor protein, multiple wing hairs (MWH) resulting in the regulation of actin polymerisation and its inherent effect on hair formation.
In the RAC1 branch, after DSH binds to RAC1 there is genetic evidence to suggest that the JNK signalling cascade is activated by the STE20 kinase Misshapen (MSN). The MKK7 orthologue Hemipterous (HEP) is phosphorylated by components downstream of RAC1. Additionally, components from the RHO1 branch, FLW, MBS, and ZIP, appear to interact genetically with members of the JNK pathway, namely Basket (BSK), HEP, and Puckered (PUC). Nonmuscle myosin acts upstream, mediating an activating signal on JNK.
References, PMID: 12806028, 14757640, 17230199, 17563758, 17008934, 17574020, 16299762, 14730010, 16212491

Participating genes (sub-pathways included) (34): Cka, DAAM, Gug, Jra, MYPT-75D, Mbs, Mlc-c, Pp1-87B, Rac1, Rho1, RhoGAPp190, RhoGDI, RhoGEF2, Rok, Vang, bsk, dgo, ds, dsh, flw, frtz, ft, fy, fz, hep, in, kay, msn, mwh, pk, puc, sqh, stan, zip